1-(9Z-octadecenoyl)-2-(9Z,12Z,15Z-octadecatrienoyl)-sn-glycero-3-phosphoethanolamine (cpd25146) in ModelSEED biochemistry

formula C41H74NO8P, charge 0, mass 739.0; SMILES CC/C=C\C/C=C\C/C=C\CCCCCCCC(=O)O[C@H](COC(=O)CCCCCCC/C=C\CCCCCCCC)COP(=O)([O-])OCC[NH3+]; InChIKey PCBVVHMKRNVSDR-YJNXUYHJSA-N

Synonyms: 1-18:1-2-18:3-phosphatidylethanolamine; 18:1-18:3-PE; phosphatidylethanolamine (1-18:1-2-18:3)

MetaCyc CPD-8295

Formed in:
- H2O [inside] + ATP [inside] + 1-(9Z-octadecenoyl)-2-(9Z,12Z,15Z-octadecatrienoyl)-sn-glycero-3-phosphoethanolamine [inside] => ADP [inside] + Phosphate [inside] + H+ [inside] + 1-(9Z-octadecenoyl)-2-(9Z,12Z,15Z-octadecatrienoyl)-sn-glycero-3-phosphoethanolamine [outside] (rxn18254, EC 3.6.3.1)